Organism: Homo sapiens
Source: CORUM
Cell line: HeLa cells
Purification: affinity chromatography technology; anti bait coimmunoprecipitation
Reference: PMID 10931856

Subunits (4):
- RAD21 (RAD21 cohesin complex component): Double-strand-break repair protein rad21 homolog
- SMC1A (structural maintenance of chromosomes 1A): Structural maintenance of chromosomes protein 1A
- SMC3 (structural maintenance of chromosomes 3): Structural maintenance of chromosomes protein 3
- STAG1 (STAG1 cohesin complex component): Cohesin subunit SA-1

Complex: Cohesin-SA1 complex
The cohesin complex binds directly to double-stranded DNA and induces the formation of large protein-DNA aggregates. (PMID: 11250156) In HeLa cell extracts, the ratio between the hSA1-containing complex (h-cohesin SA1) and the hSA2-containing complex (h-cohesin SA2) is about 1:3. (PMID: 10931856)
Functions: mitotic cell cycle; M phase; DNA binding; chromosome; chromosome segregation; chromosome organization
